adenylate cyclase, class 1
KEGG ortholog K05851
Symbol: cyaA
EC: 4.6.1.1

[Reactions catalysed]
- ATP <=> 3',5'-Cyclic AMP + Diphosphate (R00089)
- GTP <=> 3',5'-Cyclic GMP + Diphosphate (R00434)

[Pathways]
- Purine metabolism (map00230)
- Metabolic pathways (map01100)
- Biofilm formation - Escherichia coli (map02026)
- Biofilm formation - Vibrio cholerae (map05111)

[Functional classification]
- Enzymes > 4. Lyases > 4.6  Phosphorus-oxygen lyases > 4.6.1  Phosphorus-oxygen lyases (only sub-subclass identified to date) > 4.6.1.1  adenylate cyclase

[Genes in model organisms]
- Escherichia coli K-12 MG1655: cyaA
- Pseudomonas aeruginosa PAO1: cyaA

[Cross-references]
- COG: COG3072
- GO: 0004016

[References]
- Iwamoto A et al. Post-transcriptional control of Crp-cAMP by RNase LS in Escherichia coli. Mol Microbiol 70:1570-8 (2008) doi:10.1111/j.1365-2958.2008.06504.x
